Drug: Sulfobromophthalein sodium (JP19)
KEGG drug D02210

[Properties]
- Formula: C20H8Br4O10S2. 2Na
- Exact mass: 833.6088
- Mol weight: 838.00

[Efficacy]
- Diagnostic (liver function)

[Metabolism]
- Transporter: SLCO1B1, SLCO1B3, SLCO1A2, SLCO2B1

[Class]
- Transporter substrate
- DG02857  SLCO1A2 substrate
- DG02856  SLCO1B1 substrate
- DG02932  SLCO1B3 substrate
- DG02933  SLCO2B1 substrate

[Classification]
- Anatomical Therapeutic Chemical (ATC) classification > V VARIOUS > V04 DIAGNOSTIC AGENTS > V04C OTHER DIAGNOSTIC AGENTS > V04CE Tests for liver functional capacity > V04CE02 Sulfobromophthalein
- Drug groups > Transporter substrate > DG02857  SLCO1A2 substrate > DG01169  Sulfobromophthalein
- Drug groups > Transporter substrate > DG02856  SLCO1B1 substrate > DG01169  Sulfobromophthalein
- Drug groups > Transporter substrate > DG02932  SLCO1B3 substrate > DG01169  Sulfobromophthalein
- Drug groups > Transporter substrate > DG02933  SLCO2B1 substrate > DG01169  Sulfobromophthalein
- Drugs listed in the Japanese Pharmacopoeia > Chemicals
- Drug metabolizing enzymes and transporters [br08309.html] > Drug transporters

[Comment]
- ATC code: V04CE02
- Chemical structure group: DG01169

[Cross-references]
- CAS: 71-67-0
- PubChem: 7849270
- LigandBox: D02210
- J-GLOBAL: J1.424I
